Organism: Homo sapiens

Subunits:
Fibronectin (FN1, UniProt P02751). Anastellin binds fibronectin and induces fibril formation. This fibronectin polymer, named superfibronectin, exhibits enhanced adhesive properties. Both anastellin and superfibronectin inhibit tumor growth, angiogenesis and metastasis. Anastellin activates p38 MAPK and inhibits lysophospholipid signaling
Tyrosine-protein kinase Fyn (FYN, UniProt P06241), EC 2.7.10.2. Implicated in the control of cell growth. Plays a role in the regulation of intracellular calcium levels, with isoform 2 showing the greater ability to mobilize cytoplasmic calcium in comparison to isoform 1. Required in brain development and mature brain function with important roles in the regulation of axon growth, axon guidance, and neurite extension. Blocks axon outgrowth and attraction induced by NTN1 by phosphorylating its receptor DDC
Integrin beta-6 (ITGB6, UniProt P18564). Integrin alpha-V/beta-6 is a receptor for fibronectin and cytotactin. It recognizes the sequence R-G-D in its ligands. Internalisation of integrin alpha-V/beta-6 via clathrin-mediated endocytosis promotes carcinoma cell invasion.

Enzyme or complex: ITGB6-FYN-FN1 complex